HSPB1 (heat shock 27kDa protein 1)
Signalling relations curated in SPIKE. Organism: Homo sapiens.

- Upstream: MAPKAPK2 activates (+) HSPB1 by phosphorylation [Han 2002, PMID 12377770]
- Upstream: MAPKAPK2 inhibits (-) the regulation of the regulation of TRAF6 by UBE2N by HSPB1 by mrna stability, acting on HSPB1 [Wu 2009, PMID 18950704]
- Upstream: PRKD1 activates (+) HSPB1 by mrna stability [Hassan 2009, PMID 19767773]
- Upstream: ATM regulates (effect not stated) HSPB1 by phosphorylation. Shelly
- Upstream: MAPKAPK3 activates (+) HSPB1 by phosphorylation [Lanneau 2008, PMID 18266962]
- Upstream: PSIP1 activates (+) HSPB1 by transcription regulation [Singh 2001, PMID 11350077]
- Downstream: HSPB1 activates (+) SP1 by physical interaction [Friedman 2009, PMID 19656944]
- Downstream: HSPB1 activates (+) the regulation of TRAF6 by UBE2N by physical interaction, acting on UBE2N [Wu 2009, PMID 18950704]
- Downstream: HSPB1 inhibits (-) AR by physical interaction [Hassan 2009, PMID 19767773]
- Downstream: HSPB1 inhibits (-) PRKCD by mrna stability [Kim 2007, PMID 17616692]
- Downstream: HSPB1 activates (+) AKT1 by physical interaction [Lanneau 2008, PMID 18266962]
- Downstream: HSPB1 activates (+) Akt by physical interaction, acting on AKT3 [Lanneau 2008, PMID 18266962]
- Downstream: HSPB1 inhibits (-) NFKBIA. increase in the ubiquitination and proteasomal degradation of the NF-KB inhibitor I-KB alpha [Schneider 2000, PMID 10694513] [Cui 2004, PMID 14761954] [Parcellier 2003, PMID 12897149] [Lanneau 2008, PMID 18266962] [Mittelstadt 2009, PMID 19324872] [Jirmanova 2009, PMID 19011223] [Takaki 1997, PMID 9169414] [Weil 2006, PMID 16439988] [Raab 1997, PMID 9047237]
- Interacts with: LRIF1 (Y2H) [PMID 16169070]; MAGEA6 (Y2H) [PMID 17145710]; CYCS [PMID 10980706]; AR (IP) [PMID 19767773]; MAGED1 (Y2H) [PMID 17145710, 17353931]; PSMD6 (Y2H) [PMID 17145710]; TSC22D1 (Y2H) [PMID 17145710]; ILK (Y2H) [PMID 17145710, 17353931]; CFTR (Y2H) [PMID 17145710]; HSPB8 (Y2H) [PMID 17145710]; CRYAB [PMID 11700327]; PPA1 (IP) [PMID 16169070]; IGSF21 (Y2H) [PMID 16169070, 17145710]; MED31 (IP) [PMID 16169070]; EGFR (Y2H) [PMID 17145710]; YWHAZ [PMID 15161933]; CIAO1 (Y2H) [PMID 17145710]; RIF1 (Y2H) [PMID 17145710]; NFKBIA [PMID 12897149]; GRB2 (Y2H) [PMID 17145710]; SAP18 (Y2H) [PMID 17145710]; TP53 (IP) [PMID 16169070, 16713569]; EIF4G1 [PMID 10859165]; TGFB1I1 (IP) [PMID 16713569]; BRF2 (Y2H) [PMID 17145710]
- Interacts with: CRYAA [PMID 11700327]; CRYBB2 [PMID 11700327]; SP1 (IP) [PMID 19656944]